Drug: Velsecorat (USAN/INN)
KEGG drug D11937

Properties:
  Formula: C32H32F2N4O6
  Exact mass: 606.2290
  Mol weight: 606.62

Efficacy:
  Antiasthmatic, Anti-inflammatory, Glucocorticoid receptor agonist

Targets:
  NR3C1 (GR)

Pathways of the targets:
  Neuroactive ligand-receptor interaction (hsa04080)

Classification:
  Target-based classification of drugs > Nuclear receptors > Estrogen like receptors > 3-Ketosteroid receptor > NR3C1 (GR)

Comment:
  Treatment of asthma and chronic obstructive pulmonary disease

Cross-references:
  CAS: 1196509-60-0
  PubChem: 497620350
  PDB-CCD: 82H[PDBj]
